Biochemical pathway and chemical structural information regarding selected flavonoid compounds in plants
Methylation mediated by an anthocyanin, O-methyltransferase, is involved in purple flower coloration in Paeonia . Hui Du, et al. J Exp Bot. 2015 Sep;66(21):6563-6577. PMC4623676, F1

Biochemical pathway and chemical structural information regarding selected flavonoid compounds in plants. (A) Schematic diagram of the biosynthetic pathways of the major flavonoids (; ). Dashed arrows represent the unclear steps. The names and structures of three anthocyanidin compounds are indicated. The enzyme names in black boxes are as follows: CHS, chalcone synthase; CHI, chalcone isomerase; F3H, flavanone 3-hydroxylase; F3′H, flavonoid 3′-hydroxylase; F3′5′H, flavonoid 3′,5′-hydroxylase; DFR, dihydroflavonol 4-reductase; ANS, anthocyanidin synthase; FNS, flavones synthase; FLS, flavonol synthase; GT, glycosyltransferase; OMT, O-methyltransferase. (B) Chemical structures of anthocyanins, flavones, and flavonols in Paeonia flower petals (; ).
